MNXR95314: Acyl CoA dehydrogenase dodecanoyl CoA

Reaction: NADH (MNXM10) + Trans Dodec 2 enoyl CoA (MNXM739105) = Dodecanoyl CoA n C120CoA (MNXM164739) + NAD(+) (MNXM8)
Not balanced or not checked.

The same reaction in each source database:
- BiGG ACOAD5_1 (Acyl CoA dehydrogenase dodecanoyl CoA): H+ + Nicotinamide adenine dinucleotide - reduced + Trans Dodec 2 enoyl CoA C33H52N7O17P3S = Nicotinamide adenine dinucleotide + Dodecanoyl CoA  n C120CoA  C33H54N7O17P3S
